MNXR131760: DIMBOA glucoside beta-D-glucosidase

Reaction: DIMBOA (MNXM1108153) + beta-D-glucose (MNXM1364060) = DIMBOA beta-D-glucoside (MNXM7309) + H2O (WATER)
Mass and charge balanced.
Compounds:
- DIMBOA (MNXM1108153; chebi:18048), C9H9NO5, charge 0, SMILES COC1=CC2=C(C=C1)N(O)C(=O)C(O)O2
- beta-D-glucose (MNXM1364060; chebi:15903), C6H12O6, charge 0, SMILES OC[C@H]1O[C@@H](O)[C@H](O)[C@@H](O)[C@@H]1O
- DIMBOA beta-D-glucoside (MNXM7309; chebi:37573), C15H19NO10, charge 0, SMILES COC1=CC2=C(C=C1)N(O)C(=O)[C@@H](O[C@@H]1O[C@H](CO)[C@@H](O)[C@H](O)[C@H]1O)O2
- H2O (WATER; mnx:WATER), H2O, charge 0, SMILES [H]O[H]
EC numbers: 3.2.1.-; 3.2.1.182 (4-hydroxy-7-methoxy-3-oxo-3,4-dihydro-2H-1,4-benzoxazin-2-yl glucoside beta-D-glucosidase)

The same reaction in each source database:
- SABIO-RK 13112: H2O + DIMBOA glucoside = beta-D-Glucose + DIMBOA
- ModelSEED rxn24244 (DIMBOA glucoside beta-D-glucosidase; RXN-7082.c): H2O + (2R)-4-hydroxy-7-methoxy-3-oxo-3,4-dihydro-2H-1,4-benzoxazin-2-yl beta-D-glucopyranoside = beta-D-Glucose + DIMBOA
- ModelSEED rxn30884 (RXN-7082; DIMBOA glucoside beta-D-glucosidase; reac_892): H2O + (2R)-4-hydroxy-7-methoxy-3-oxo-3,4-dihydro-2H-1,4-benzoxazin-2-yl beta-D-glucopyranoside = beta-D-Glucose + DIMBOA
